Curated chemical-gene interactions, Comparative Toxicogenomics Database
Organism: Homo sapiens

The compound results in decreased activity of protein:
- VKORC1, VKORC1L1 (PMID 29581108)
- HSF1 (PMID 34170685)

Interactions in context:
- CYP2C9 gene polymorphism affects the susceptibility to the compound (PMID 18698879)
- CYP2C9 protein results in increased metabolism of the compound (PMID 19082874)
- the compound inhibits the reaction [VKORC1 protein results in increased reduction of Vitamin K 1] (PMID 29581108)
- VKORC1 gene polymorphism affects the susceptibility to the compound (PMID 15536456, 18698879)
- VKORC1 intron SNP affects the susceptibility to the compound (PMID 16201835)
- VKORC1 protein polymorphism results in decreased susceptibility to the compound (PMID 17036862)
- the compound inhibits the reaction [VKORC1L1 protein results in increased reduction of Vitamin K 1] (PMID 29581108)

Compound: Phenprocoumon (MeSH D010644)
